An enzyme class
Reactions measured:
- H2O + Acetamide <-> NH3 + Acetate
- H2O + 2-Phenylacetamide <-> NH3 + Phenylacetic acid
- H2O + Indole-3-acetamide <-> NH3 + Indole-3-acetate
- H2O + 4-Guanidinobutanamide <-> NH3 + 4-Guanidinobutanoate
- H2O + Monocarboxylic acid amide <-> NH3 + Carboxylate
- NH3 + Acrylate <-> H2O + Acrylamide
- H2O + Benzamide <-> NH3 + Benzoate
- H2O + Amide <-> NH3 + Carboxylate
- H2O + Anandamide <-> Ethanolamine + Arachidonate
- Hydroxylamine + Leucinamide <-> NH3 + Leucinoylhydroxamic acid
- Hydroxylamine + Hexanoamide <-> NH3 + Hexanoylhydroxamic acid
- Hydroxylamine + Butyramide <-> NH3 + Butyrylhydroxamic acid
- Hydroxylamine + Metachrylamide <-> NH3 + Metachrylylhydroxamic acid
- Hydroxylamine + Isonicotinamide <-> NH3 + Isonicotinoylhydroxamic acid
- Hydroxylamine + L-Leucinamide <-> NH3 + L-Leucinoylhydroxamic acid
- Hydroxylamine + Benzamide <-> NH3 + Benzoylhydroxamic acid
- Nicotinamide + Hydroxylamine <-> NH3 + Nicotinoylhydroxamic acid
- Hydroxylamine + L-Methioninamide <-> NH3 + L-Methioninoylhydroxamic acid
- Hydroxylamine + L-Alaninamide <-> NH3 + L-Alaninoylhydroxamic acid
- Hydroxylamine + Propionamide <-> NH3 + Propionylhydroxamic acid
- Hydroxylamine + Isobutyramide <-> NH3 + Isobutyrylhydroxamic acid
- Hydroxylamine + Phenylalaninamide <-> NH3 + Phenylalaninoylhydroxamic acid
- Hydroxylamine + Pivalamide <-> NH3 + Pivalylhydroxamic acid
- Hydroxylamine + Methioninamide <-> NH3 + Methioninoylhydroxamic acid
- Hydroxylamine + Pentanamide <-> NH3 + Valerylhydroxamic acid
- Hydroxylamine + L-Threoninamide <-> NH3 + L-Threoninoylhydroxamic acid
- Hydroxylamine + D-Lactamide <-> NH3 + D-Lactoylhydroxamic acid
- Hydroxylamine + L-Prolinamide <-> NH3 + L-Prolinoylhydroxamic acid
- Hydroxylamine + Acrylamide <-> NH3 + Acryloylhydroxamic acid
- Hydroxylamine + L-Phenylalaninamide <-> NH3 + L-Phenylalaninoylhydroxamic acid
- Hydroxylamine + Lactamide <-> NH3 + Lactoylhydroxamic acid
- Hydroxylamine + Acetamide <-> NH3 + Acetohydroxamic acid
- Hydroxylamine + D-Alaninamide <-> NH3 + D-Alaninoylhydroxamic acid
- Hydroxylamine + L-Lactamide <-> NH3 + L-Lactoylhydroxamic acid
- H2O + 4-Nitroacetanilide <-> Acetate + 4-Nitroaniline
- H2O + Propionamide <-> NH3 + Propanoate

EC 3.5.1.4, amidase (SABIO-RK enzyme)
Other names: acylamide amidohydrolase; acylamidase; acylase (misleading); amidohydrolase (ambiguous); deaminase (ambiguous); fatty acylamidase; N-acetylaminohydrolase (ambiguous)
Class: Hydrolases > Acting on carbon-nitrogen bonds, other than peptide bonds > In linear amides